# PepA regulon

Organism: Escherichia coli K-12 MG1655
Source: RegulonDB 14.5
Regulator type: transcription factor
Targets: 3 genes (0 activated, 3 repressed, 0 both)
Site symmetry: inverted-repeat
Sequences: binding site in capitals, flanks in lower case

Aminopeptidase A/I is a Peptidase that binds DNA and controls the transcription of the operon involved in the synthesis of carbamoyl phosphate, which is an intermediate related to the pyrimidine nucleotide pathway . This protein also is required for maintenance of plasmid monomers, which is critical for proper plasmid segregation . Aminopeptidase A/I is a part of the site-specific recombination system required to decatenate the plasmids ColE1 and pSC101, maintaining them as monomers . Aminopeptidase A/I is responsible for coordinating DNA strands during recombination, pairing cer sites in ColE1 plasmids and allowing the formation of Holliday junctions . Aminopeptidase A/I, along with ArgR, may be involved in blocking trans-recombination, thus preventing the formation of new catenated plasmids during recombination .

Regulated transcription units and genes:
- pepA (promoter pepAp1, sigma70): pepA, aminopeptidase A/I
    repressor, site cgtaaaaactCGTCTTTTGCAGGATTTTAGCTTGTTTcatggcttaa at -43.0 from the transcription start; strong evidence (binding of purified proteins). PMID 7616564
- carAB (promoter carAp1, sigma70): carA, carbamoyl-phosphate synthetase small subunit; carB, carbamoyl-phosphate synthetase large subunit
    repressor, site ttttgtcgctTAATGCCTGTAAAACATGCATGAGCCAcaaaataata at -79.0 from the transcription start; strong evidence (binding of purified proteins; gene expression analysis). PMID 14741201, 16621816, 7616564
    repressor, site aattttgaccATTTGGTCCACTTTTTTCTGCTCGTTTttatttcatg at -173.0 from the transcription start; strong evidence (binding of purified proteins; gene expression analysis; inferred from mutant phenotype). PMID 14741201, 16621816, 7616564

Encoded by: pepA
Also called: PepA; XerB; CarP
Active forms: PepA
